Thiazinamium H1-Antihistamine Action (SMP0060742, PW061692)

Organism: Homo sapiens
Category: Metabolite Pathway / Drug Action

Description
Thiazinamium is a first-generation phenothiazine H1-antihistamine. H1-antihistamines interfere with the agonist action of histamine at the H1 receptor and are administered to attenuate inflammatory process in order to treat conditions such as allergic rhinitis, allergic conjunctivitis, and urticaria. Reducing the activity of the NF-κB immune response transcription factor through the phospholipase C and the phosphatidylinositol (PIP2) signalling pathways also decreases antigen presentation and the expression of pro-inflammatory cytokines, cell adhesion molecules, and chemotactic factors. Furthermore, lowering calcium ion concentration leads to increased mast cell stability which reduces further histamine release. First-generation antihistamines readily cross the blood-brain barrier and cause sedation and other adverse central nervous system (CNS) effects (e.g. nervousness and insomnia). Second-generation antihistamines are more selective for H1-receptors of the peripheral nervous system (PNS) and do not cross the blood-brain barrier. Consequently, these newer drugs elicit fewer adverse drug reactions.

Reactions and transport
1. Transport: Calcium [Endoplasmic Reticulum] => Calcium [Cytoplasm]; transporter: Inositol 1,4,5-trisphosphate receptor type 1 (ITPR1)
2. Histamine H1 receptor (Homo sapiens)_Gαq (Homo sapiens)_Guanosine diphosphate_Gβγ (Homo sapiens) (HRH1, GNAQ, GNB1, GNG2) => Histamine_Histamine H1 receptor (Homo sapiens) (HRH1) + Guanosine triphosphate_Gαq (Homo sapiens) (GNAQ) + Gβγ (GNB1, GNG2); in Cell Membrane
3. Water + phosphatidylinositol 4,5-bisphosphate => 1,2-diacyl-sn-glycerol + Inositol 1,4,5-trisphosphate; catalyst: 1-phosphatidylinositol 4,5-bisphosphate phosphodiesterase beta-1 (PLCB1); in Cell Membrane

Regulation
[Guanosine triphosphate:Gαq] activates (+) Phospholipase C, beta 1
Histamine activates (+) [Histamine H1 receptor:Gαq:Guanosine diphosphate:Gβγ]
1,2-Diacyl-sn-glycerol activates (+) protein kinase C beta
Inositol 1,4,5-trisphosphate activates (+) Inositol 1,4,5-trisphosphate receptor type 1 (ITPR1)
protein kinase C beta activates (+) Nuclear factor NF-kappa-B p105 subunit (NFKB1)
Calcium activates (+) protein kinase C beta
Thiazinamium inhibits (-) [Histamine:Histamine H1 receptor]

Linked pathways
Mast Cells Release Histamine via Histamine

Proteins
Gβ (GNB1, P62873); Protein kinase C beta type (PRKCB, P05771); Inositol 1,4,5-trisphosphate receptor type 1 (ITPR1, Q14643); Guanine nucleotide-binding protein G(q) subunit alpha (GNAQ, P50148); 1-phosphatidylinositol 4,5-bisphosphate phosphodiesterase beta-1 (PLCB1, Q9NQ66); Gγ (GNG2, P59768); Nuclear factor NF-kappa-B p105 subunit (NFKB1, P19838); Histamine H1 receptor (HRH1, P35367)

Metabolites
1,2-diacyl-sn-glycerol; Calcium; Guanosine diphosphate; Guanosine triphosphate; Histamine; Inositol 1,4,5-trisphosphate; Thiazinamium; Water; phosphatidylinositol 4,5-bisphosphate

References
PMID 22035879, PMID 7913608, PMID 2174351, PMID 2880592, PMID 11118617, PMID 10760467, PMID 9628581, PMID 27108799, PMID 3095147, PMID 16710414, PMID 10833460, PMID 17974005